sodium arsenite (part 36 of 66)
Homo sapiens, Comparative Toxicogenomics Database, MeSH C017947

- [sodium arsenite results in increased abundance of Arsenic] which results in decreased expression of PDZD2 mRNA (PMID 39836092)
- sodium arsenite results in decreased expression of and affects the splicing of PDZD4 mRNA (PMID 25879800)
- [[sodium arsenite results in increased abundance of Arsenic] co-treated with [manganese chloride results in increased abundance of Manganese]] results in increased expression of PEA15 mRNA (PMID 39836092)
- [sodium arsenite results in increased abundance of Arsenic] which results in increased expression of PEA15 mRNA (PMID 39836092)
- [sodium arsenite results in increased abundance of Arsenic] which results in decreased expression of PEG10 mRNA (PMID 39836092)
- [[sodium arsenite results in increased abundance of Arsenic] co-treated with [manganese chloride results in increased abundance of Manganese]] results in increased expression of PELI1 mRNA (PMID 39836092)
- [sodium arsenite results in increased abundance of Arsenic] which results in increased expression of PELI1 mRNA (PMID 39836092)
- [[sodium arsenite results in increased abundance of Arsenic] co-treated with [manganese chloride results in increased abundance of Manganese]] results in decreased expression of PER3 mRNA (PMID 39836092)
- [sodium arsenite results in increased abundance of Arsenic] which results in decreased expression of PER3 mRNA (PMID 39836092)
- [[sodium arsenite results in increased abundance of Arsenic] co-treated with [manganese chloride results in increased abundance of Manganese]] results in increased expression of PES1 mRNA (PMID 39836092)
- [sodium arsenite results in increased abundance of Arsenic] which results in increased expression of PES1 mRNA (PMID 39836092)
- [[sodium arsenite results in increased abundance of Arsenic] co-treated with [manganese chloride results in increased abundance of Manganese]] results in increased expression of PET100 mRNA (PMID 39836092)
- [sodium arsenite results in increased abundance of Arsenic] which results in increased expression of PET100 mRNA (PMID 39836092)
- [sodium arsenite co-treated with Tretinoin] results in decreased expression of PEX10 protein (PMID 39571964)
- [[sodium arsenite results in increased abundance of Arsenic] co-treated with [manganese chloride results in increased abundance of Manganese]] results in decreased expression of PEX2 mRNA (PMID 39836092)
- [sodium arsenite results in increased abundance of Arsenic] which results in decreased expression of PEX2 mRNA (PMID 39836092)
- [sodium arsenite results in increased abundance of Arsenic] which results in increased expression of PEX5 mRNA (PMID 39836092)
- [[sodium arsenite results in increased abundance of Arsenic] co-treated with [manganese chloride results in increased abundance of Manganese]] results in decreased expression of PFDN1 mRNA (PMID 39836092)
- [sodium arsenite results in increased abundance of Arsenic] which results in decreased expression of PFDN1 mRNA (PMID 39836092)
- [[sodium arsenite results in increased abundance of Arsenic] co-treated with [manganese chloride results in increased abundance of Manganese]] results in increased expression of PFDN4 mRNA (PMID 39836092)
- [sodium arsenite results in increased abundance of Arsenic] which results in increased expression of PFDN4 mRNA (PMID 39836092)
- [[sodium arsenite results in increased abundance of Arsenic] co-treated with [manganese chloride results in increased abundance of Manganese]] results in decreased expression of PFKL mRNA (PMID 39836092)
- [sodium arsenite results in increased abundance of Arsenic] which results in decreased expression of PFKL mRNA (PMID 39836092)
- [[sodium arsenite results in increased abundance of Arsenic] co-treated with [manganese chloride results in increased abundance of Manganese]] results in increased expression of PFKP mRNA (PMID 39836092)
- [sodium arsenite results in increased abundance of Arsenic] which results in decreased expression of PGAP2 mRNA (PMID 39836092)
- [[sodium arsenite results in increased abundance of Arsenic] co-treated with [manganese chloride results in increased abundance of Manganese]] results in decreased expression of PGBD1 mRNA (PMID 39836092)
- [sodium arsenite results in increased abundance of Arsenic] which results in decreased expression of PGBD1 mRNA (PMID 39836092)
- [[sodium arsenite results in increased abundance of Arsenic] co-treated with [manganese chloride results in increased abundance of Manganese]] results in increased expression of PGD mRNA (PMID 39836092)
- [sodium arsenite results in increased abundance of Arsenic] which results in increased expression of PGF mRNA (PMID 39836092)
- [[sodium arsenite results in increased abundance of Arsenic] co-treated with [manganese chloride results in increased abundance of Manganese]] results in increased expression of PGK1 mRNA (PMID 39836092)
- [[sodium arsenite results in increased abundance of Arsenic] co-treated with [manganese chloride results in increased abundance of Manganese]] results in decreased expression of PGLS mRNA (PMID 39836092)
- [sodium arsenite results in increased abundance of Arsenic] which results in decreased expression of PGLS mRNA (PMID 39836092)
- [[sodium arsenite results in increased abundance of Arsenic] co-treated with [manganese chloride results in increased abundance of Manganese]] results in increased expression of PGM2 mRNA (PMID 39836092)
- [sodium arsenite results in increased abundance of Arsenic] which results in increased expression of PGM2 mRNA (PMID 39836092)
- [[sodium arsenite results in increased abundance of Arsenic] co-treated with [manganese chloride results in increased abundance of Manganese]] results in increased expression of PGM2L1 mRNA (PMID 39836092)
- [sodium arsenite results in increased abundance of Arsenic] which results in increased expression of PGM2L1 mRNA (PMID 39836092)
- [sodium arsenite results in increased abundance of Arsenic] which results in decreased expression of PGM5 mRNA (PMID 39836092)
- sodium arsenite inhibits the reaction [Estradiol results in increased expression of PGR mRNA] (PMID 25728338)
- sodium arsenite inhibits the reaction [Estradiol results in increased expression of PGR protein] (PMID 25728338)
- [sodium arsenite results in increased abundance of Arsenic] which results in increased expression of PGRMC1 mRNA (PMID 39836092)
- [[sodium arsenite results in increased abundance of Arsenic] co-treated with [manganese chloride results in increased abundance of Manganese]] results in decreased expression of PGRMC2 mRNA (PMID 39836092)
- [sodium arsenite results in increased abundance of Arsenic] which results in decreased expression of PGRMC2 mRNA (PMID 39836092)
- [sodium arsenite results in increased abundance of Arsenic] which results in increased expression of PHACTR4 mRNA (PMID 39836092)
- [sodium arsenite results in increased abundance of Arsenic] which results in increased expression of PHC1 mRNA (PMID 39836092)
- [sodium arsenite results in increased abundance of Arsenic] which results in decreased expression of PHF13 mRNA (PMID 39836092)
- [[sodium arsenite results in increased abundance of Arsenic] co-treated with [manganese chloride results in increased abundance of Manganese]] results in decreased expression of PHF19 mRNA (PMID 39836092)
- [sodium arsenite results in increased abundance of Arsenic] which results in increased expression of PHF2 mRNA (PMID 39836092)
- [[sodium arsenite results in increased abundance of Arsenic] co-treated with [manganese chloride results in increased abundance of Manganese]] results in increased expression of PHF8 mRNA (PMID 39836092)
- [sodium arsenite results in increased abundance of Arsenic] which results in decreased expression of PHIP mRNA (PMID 39836092)
- [sodium arsenite results in increased abundance of Arsenic] which results in increased expression of PHKA1 mRNA (PMID 39836092)
- [[sodium arsenite results in increased abundance of Arsenic] co-treated with [manganese chloride results in increased abundance of Manganese]] results in decreased expression of PHLDA1 mRNA (PMID 39836092)
- sodium arsenite promotes the reaction [YTHDF2 protein binds to PHLPP2 mRNA] (PMID 36444808)
- sodium arsenite results in decreased expression of and results in increased methylation of PHLPP2 mRNA (PMID 36444808)
- YTHDF2 protein affects the reaction [sodium arsenite results in decreased expression of PHLPP2 protein] (PMID 36444808)
- [sodium arsenite co-treated with Tretinoin] results in decreased expression of PHOX2A protein (PMID 39571964)
- [sodium arsenite results in increased abundance of Arsenic] which results in decreased expression of PHPT1 mRNA (PMID 39836092)
- [sodium arsenite results in increased abundance of Arsenic] which results in decreased expression of PHYKPL mRNA (PMID 39836092)
- [[sodium arsenite results in increased abundance of Arsenic] co-treated with [manganese chloride results in increased abundance of Manganese]] results in decreased expression of PI4K2B mRNA (PMID 39836092)
- [sodium arsenite results in increased abundance of Arsenic] which results in decreased expression of PI4K2B mRNA (PMID 39836092)
- [[sodium arsenite results in increased abundance of Arsenic] co-treated with [manganese chloride results in increased abundance of Manganese]] results in decreased expression of PI4KA mRNA (PMID 39836092)
- [sodium arsenite results in increased abundance of Arsenic] which results in decreased expression of PI4KA mRNA (PMID 39836092)
- [sodium arsenite results in increased abundance of Arsenic] which results in decreased expression of PI4KAP1 mRNA (PMID 39836092)
- [sodium arsenite results in increased abundance of Arsenic] which results in decreased expression of PIAS3 mRNA (PMID 39836092)
- [[sodium arsenite results in increased abundance of Arsenic] co-treated with [manganese chloride results in increased abundance of Manganese]] results in decreased expression of PICK1 mRNA (PMID 39836092)
- [sodium arsenite results in increased abundance of Arsenic] which results in decreased expression of PICK1 mRNA (PMID 39836092)
- [sodium arsenite results in increased abundance of Arsenic] which results in decreased expression of PIEZO2 mRNA (PMID 39836092)
- [sodium arsenite results in increased abundance of Arsenic] which results in decreased expression of PIGC mRNA (PMID 39836092)
- [[sodium arsenite results in increased abundance of Arsenic] co-treated with [manganese chloride results in increased abundance of Manganese]] results in decreased expression of PIGO mRNA (PMID 39836092)
- [sodium arsenite results in increased abundance of Arsenic] which results in decreased expression of PIGO mRNA (PMID 39836092)
- [sodium arsenite results in increased abundance of arsenite] which results in decreased expression of PIGR mRNA (PMID 38630284)
- [sodium arsenite results in increased abundance of Arsenic] which results in increased expression of PIGU mRNA (PMID 39836092)
- [sodium arsenite results in increased abundance of Arsenic] which results in increased expression of PIK3AP1 mRNA (PMID 39836092)
- [sodium arsenite results in increased abundance of Arsenic] which results in decreased expression of PIK3CA mRNA (PMID 39836092)
- [[sodium arsenite results in increased abundance of Arsenic] co-treated with [manganese chloride results in increased abundance of Manganese]] results in decreased expression of PIK3CB mRNA (PMID 39836092)
- [sodium arsenite results in increased abundance of Arsenic] which results in decreased expression of PIK3CB mRNA (PMID 39836092)
- [sodium arsenite results in increased abundance of Arsenic] which results in increased expression of PIK3CD mRNA (PMID 39836092)
- [[sodium arsenite results in increased abundance of Arsenic] co-treated with [manganese chloride results in increased abundance of Manganese]] results in decreased expression of PIK3R3 mRNA (PMID 39836092)
- [sodium arsenite results in increased abundance of Arsenic] which results in decreased expression of PIK3R3 mRNA (PMID 39836092)
- [[sodium arsenite results in increased abundance of Arsenic] co-treated with [manganese chloride results in increased abundance of Manganese]] results in decreased expression of PILRA mRNA (PMID 39836092)
- [sodium arsenite results in increased abundance of Arsenic] which results in decreased expression of PILRA mRNA (PMID 39836092)
- [sodium arsenite results in increased abundance of Arsenic] which results in decreased expression of PIM1 mRNA (PMID 39836092)
- [[sodium arsenite results in increased abundance of Arsenic] co-treated with [manganese chloride results in increased abundance of Manganese]] results in increased expression of PIM2 mRNA (PMID 39836092)
- [sodium arsenite results in increased abundance of Arsenic] which results in increased expression of PIM2 mRNA (PMID 39836092)
- [sodium arsenite results in increased abundance of Arsenic] which results in increased expression of PIM3 mRNA (PMID 39836092)
- [sodium arsenite co-treated with Tretinoin] results in increased expression of PIN4 protein (PMID 39571964)
- [sodium arsenite co-treated with Tretinoin] results in decreased expression of PIP4K2C protein (PMID 39571964)
- [[sodium arsenite results in increased abundance of Arsenic] co-treated with [manganese chloride results in increased abundance of Manganese]] results in increased expression of PIP5K1A mRNA (PMID 39836092)
- [sodium arsenite results in increased abundance of Arsenic] which results in increased expression of PIP5K1A mRNA (PMID 39836092)
- [sodium arsenite co-treated with Cadmium Chloride co-treated with chromic oxide co-treated with chromous chloride co-treated with lead acetate] results in decreased expression of PIP5K1B mRNA (PMID 12634122)
- [sodium arsenite results in increased abundance of arsenite] which results in increased expression of PIR mRNA (PMID 32076005)
- [sodium arsenite results in increased abundance of arsenite] which results in decreased expression of PITX1 mRNA (PMID 32076005)
- [sodium arsenite results in increased abundance of Arsenic] which results in increased expression of PITX2 mRNA (PMID 39836092)
- [sodium arsenite results in increased abundance of Arsenic] which results in decreased expression of PKD2 mRNA (PMID 39836092)
- [[sodium arsenite results in increased abundance of Arsenic] co-treated with [manganese chloride results in increased abundance of Manganese]] results in decreased expression of PKDCC mRNA (PMID 39836092)
- [sodium arsenite results in increased abundance of Arsenic] which results in decreased expression of PKDCC mRNA (PMID 39836092)
- [[sodium arsenite results in increased abundance of Arsenic] co-treated with [manganese chloride results in increased abundance of Manganese]] results in decreased expression of PKIG mRNA (PMID 39836092)
- [sodium arsenite results in increased abundance of Arsenic] which results in decreased expression of PKIG mRNA (PMID 39836092)
- geldanamycin inhibits the reaction [sodium arsenite results in increased expression of PKM protein] (PMID 38977090)
- PKM protein affects the reaction [sodium arsenite results in decreased expression of SDHA protein] (PMID 38977090)
- [[sodium arsenite results in increased abundance of Arsenic] co-treated with [manganese chloride results in increased abundance of Manganese]] results in decreased expression of PKP2 mRNA (PMID 39836092)
- [sodium arsenite results in increased abundance of Arsenic] which results in decreased expression of PKP2 mRNA (PMID 39836092)
- [sodium arsenite co-treated with Cadmium Chloride co-treated with chromic oxide co-treated with chromous chloride co-treated with lead acetate] results in decreased expression of PLAAT4 mRNA (PMID 12634122)
- [[sodium arsenite results in increased abundance of Arsenic] co-treated with [manganese chloride results in increased abundance of Manganese]] results in decreased expression of PLAC8 mRNA (PMID 39836092)
- [sodium arsenite results in increased abundance of Arsenic] which results in decreased expression of PLAC8 mRNA (PMID 39836092)
- [[sodium arsenite results in increased abundance of Arsenic] co-treated with [manganese chloride results in increased abundance of Manganese]] results in decreased expression of PLAT mRNA (PMID 39836092)
- [sodium arsenite results in increased abundance of Arsenic] which results in decreased expression of PLAT mRNA (PMID 39836092)
- Decitabine inhibits the reaction [sodium arsenite results in increased expression of PLAU mRNA] (PMID 21167264)
- Decitabine inhibits the reaction [sodium arsenite results in increased expression of PLAU protein] (PMID 21167264)
- [[sodium arsenite results in increased abundance of Arsenic] co-treated with [manganese chloride results in increased abundance of Manganese]] results in decreased expression of PLAU mRNA (PMID 39836092)
- [sodium arsenite results in increased abundance of Arsenic] which results in decreased expression of PLAU mRNA (PMID 39836092)
- U 0126 inhibits the reaction [sodium arsenite results in increased expression of PLAU mRNA] (PMID 21167264)
- U 0126 inhibits the reaction [sodium arsenite results in increased expression of PLAU protein] (PMID 21167264)
- sodium arsenite results in decreased expression of and affects the splicing of PLAUR mRNA (PMID 25879800)
- [[sodium arsenite results in increased abundance of Arsenic] co-treated with [manganese chloride results in increased abundance of Manganese]] results in increased expression of PLAUR mRNA (PMID 39836092)
- [sodium arsenite results in increased abundance of Arsenic] which results in increased expression of PLAUR mRNA (PMID 39836092)
- [[sodium arsenite results in increased abundance of Arsenic] co-treated with [manganese chloride results in increased abundance of Manganese]] results in decreased expression of PLCB3 mRNA (PMID 39836092)
- [sodium arsenite results in increased abundance of Arsenic] which results in decreased expression of PLCB3 mRNA (PMID 39836092)
- [sodium arsenite results in increased abundance of Arsenic] which results in decreased expression of PLCD3 mRNA (PMID 39836092)
- [[sodium arsenite results in increased abundance of Arsenic] co-treated with [manganese chloride results in increased abundance of Manganese]] results in decreased expression of PLCE1 mRNA (PMID 39836092)
- [sodium arsenite results in increased abundance of Arsenic] which results in decreased expression of PLCE1 mRNA (PMID 39836092)
- [Ethanol co-treated with sodium arsenite] results in increased localization of PLCG1 protein (PMID 18182400)
- [[sodium arsenite results in increased abundance of Arsenic] co-treated with [manganese chloride results in increased abundance of Manganese]] results in decreased expression of PLD1 mRNA (PMID 39836092)
- [sodium arsenite results in increased abundance of Arsenic] which results in decreased expression of PLD1 mRNA (PMID 39836092)
- [sodium arsenite results in increased abundance of Arsenic] which results in decreased expression of PLEC mRNA (PMID 39836092)
- [sodium arsenite results in increased abundance of Arsenic] which results in decreased expression of PLEK2 mRNA (PMID 39836092)
- [sodium arsenite results in increased abundance of Arsenic] which results in increased expression of PLEKHA3 mRNA (PMID 39836092)
- [sodium arsenite results in increased abundance of Arsenic] which results in decreased expression of PLEKHA5 mRNA (PMID 39836092)
- [[sodium arsenite results in increased abundance of Arsenic] co-treated with [manganese chloride results in increased abundance of Manganese]] results in decreased expression of PLEKHA6 mRNA (PMID 39836092)
- [sodium arsenite results in increased abundance of Arsenic] which results in decreased expression of PLEKHA6 mRNA (PMID 39836092)
- [[sodium arsenite results in increased abundance of Arsenic] co-treated with [manganese chloride results in increased abundance of Manganese]] results in increased expression of PLEKHA8P1 mRNA (PMID 39836092)
- [sodium arsenite results in increased abundance of Arsenic] which results in increased expression of PLEKHA8P1 mRNA (PMID 39836092)
- [[sodium arsenite results in increased abundance of Arsenic] co-treated with [manganese chloride results in increased abundance of Manganese]] results in increased expression of PLEKHB2 mRNA (PMID 39836092)
- [sodium arsenite results in increased abundance of Arsenic] which results in increased expression of PLEKHB2 mRNA (PMID 39836092)
- [[sodium arsenite results in increased abundance of Arsenic] co-treated with [manganese chloride results in increased abundance of Manganese]] results in decreased expression of PLEKHH1 mRNA (PMID 39836092)
- [sodium arsenite results in increased abundance of Arsenic] which results in decreased expression of PLEKHH1 mRNA (PMID 39836092)
- [sodium arsenite results in increased abundance of Arsenic] which results in decreased expression of PLEKHH2 mRNA (PMID 39836092)
- [[sodium arsenite results in increased abundance of Arsenic] co-treated with [manganese chloride results in increased abundance of Manganese]] results in decreased expression of PLEKHO1 mRNA (PMID 39836092)
- BQ 610 inhibits the reaction [sodium arsenite results in decreased expression of PLIN1 protein] (PMID 23650128)
- Pertussis Toxin inhibits the reaction [sodium arsenite results in decreased expression of PLIN1 mRNA] (PMID 23650128)
- Pertussis Toxin inhibits the reaction [sodium arsenite results in decreased expression of PLIN1 protein] (PMID 23650128)
- [[sodium arsenite results in increased abundance of Arsenic] co-treated with [manganese chloride results in increased abundance of Manganese]] results in decreased expression of PLK4 mRNA (PMID 39836092)
- [sodium arsenite co-treated with lead acetate] results in decreased expression of PLOD2 protein (PMID 38072110)
- [[sodium arsenite results in increased abundance of Arsenic] co-treated with [manganese chloride results in increased abundance of Manganese]] results in decreased expression of PLPP3 mRNA (PMID 39836092)
- [sodium arsenite results in increased abundance of Arsenic] which results in decreased expression of PLPP3 mRNA (PMID 39836092)
- [[sodium arsenite results in increased abundance of Arsenic] co-treated with [manganese chloride results in increased abundance of Manganese]] results in increased expression of PLPP5 mRNA (PMID 39836092)
- [[sodium arsenite results in increased abundance of Arsenic] co-treated with [manganese chloride results in increased abundance of Manganese]] results in increased expression of PLPPR2 mRNA (PMID 39836092)
- [[sodium arsenite results in increased abundance of Arsenic] co-treated with [manganese chloride results in increased abundance of Manganese]] results in decreased expression of PLXNB2 mRNA (PMID 39836092)
- [sodium arsenite results in increased abundance of Arsenic] which results in decreased expression of PLXNB2 mRNA (PMID 39836092)
- sodium arsenite results in decreased expression of and affects the splicing of PLXND1 mRNA (PMID 25879800)
- [[sodium arsenite results in increased abundance of Arsenic] co-treated with [manganese chloride results in increased abundance of Manganese]] results in decreased expression of PLXND1 mRNA (PMID 39836092)
- [sodium arsenite results in increased abundance of Arsenic] which results in decreased expression of PLXND1 mRNA (PMID 39836092)
- PML protein mutant form inhibits the reaction [sodium arsenite results in increased sumoylation of and results in increased ubiquitination of and results in increased degradation of PML protein] (PMID 28125064)
- PML protein mutant form results in decreased susceptibility to sodium arsenite (PMID 28125064)
- sodium arsenite affects the localization of and results in increased sumoylation of PML protein (PMID 26049103)
- sodium arsenite inhibits the reaction [Zinc binds to PML protein] (PMID 36087615)
- sodium arsenite results in increased sumoylation of and results in increased ubiquitination of and results in increased degradation of PML protein (PMID 28125064)
- [sodium arsenite co-treated with Tretinoin] results in decreased expression of PNKP protein (PMID 39571964)
- [[sodium arsenite results in increased abundance of Arsenic] co-treated with [manganese chloride results in increased abundance of Manganese]] results in decreased expression of PNKP mRNA (PMID 39836092)
- [sodium arsenite co-treated with Tretinoin] results in increased expression of PNMA2 protein (PMID 39571964)
- [sodium arsenite results in increased abundance of Arsenic] which results in decreased expression of PNMA2 mRNA (PMID 39836092)
- [sodium arsenite results in increased abundance of Arsenic] which results in increased expression of PNN mRNA (PMID 39836092)
- [[sodium arsenite results in increased abundance of Arsenic] co-treated with [manganese chloride results in increased abundance of Manganese]] results in increased expression of PNO1 mRNA (PMID 39836092)
- [sodium arsenite results in increased abundance of Arsenic] which results in increased expression of PNO1 mRNA (PMID 39836092)
- [[sodium arsenite results in increased abundance of Arsenic] co-treated with [manganese chloride results in increased abundance of Manganese]] results in increased expression of PNP mRNA (PMID 39836092)
- [sodium arsenite results in increased abundance of Arsenic] which results in increased expression of PNP mRNA (PMID 39836092)
- [sodium arsenite results in increased abundance of Arsenic] which results in increased expression of PNPLA8 mRNA (PMID 39836092)
- [sodium arsenite results in increased abundance of Arsenic] which results in increased expression of PNPO mRNA (PMID 39836092)
- [[sodium arsenite results in increased abundance of Arsenic] co-treated with [manganese chloride results in increased abundance of Manganese]] results in increased expression of PNPT1 mRNA (PMID 39836092)
- [sodium arsenite results in increased abundance of Arsenic] which results in increased expression of PNPT1 mRNA (PMID 39836092)
- [[sodium arsenite results in increased abundance of Arsenic] co-treated with [manganese chloride results in increased abundance of Manganese]] results in decreased expression of POC1A mRNA (PMID 39836092)
- [sodium arsenite results in increased abundance of Arsenic] which results in decreased expression of POC1A mRNA (PMID 39836092)
- [[sodium arsenite results in increased abundance of Arsenic] co-treated with [manganese chloride results in increased abundance of Manganese]] results in decreased expression of PODXL mRNA (PMID 39836092)
- [sodium arsenite results in increased abundance of Arsenic] which results in decreased expression of PODXL mRNA (PMID 39836092)
- [[sodium arsenite results in increased abundance of Arsenic] co-treated with [manganese chloride results in increased abundance of Manganese]] results in increased expression of POGLUT1 mRNA (PMID 39836092)
- [sodium arsenite results in increased abundance of Arsenic] which results in decreased expression of POGZ mRNA (PMID 39836092)
- [[sodium arsenite results in increased abundance of Arsenic] co-treated with [manganese chloride results in increased abundance of Manganese]] results in decreased expression of POLA1 mRNA (PMID 39836092)
- [sodium arsenite results in increased abundance of Arsenic] which results in decreased expression of POLA1 mRNA (PMID 39836092)
- [sodium arsenite results in increased abundance of Arsenic] which results in decreased expression of POLA2 mRNA (PMID 39836092)
- [sodium arsenite co-treated with lead acetate] results in decreased expression of POLD1 protein (PMID 38072110)
- Sirolimus inhibits the reaction [sodium arsenite affects the splicing of POLDIP3 mRNA] (PMID 39536963)
- [sodium arsenite results in increased abundance of Arsenic] which results in decreased expression of POLE mRNA (PMID 39836092)
- [[sodium arsenite results in increased abundance of Arsenic] co-treated with [manganese chloride results in increased abundance of Manganese]] results in increased expression of POLE3 mRNA (PMID 39836092)
- [sodium arsenite results in increased abundance of Arsenic] which results in decreased expression of POLG2 mRNA (PMID 39836092)
- [[sodium arsenite results in increased abundance of Arsenic] co-treated with [manganese chloride results in increased abundance of Manganese]] results in decreased expression of POLH mRNA (PMID 39836092)
- [sodium arsenite results in increased abundance of Arsenic] which results in decreased expression of POLH mRNA (PMID 39836092)
- [sodium arsenite results in increased abundance of Arsenic] which results in increased expression of POLR1B mRNA (PMID 39836092)
- [sodium arsenite results in increased abundance of Arsenic] which results in increased expression of POLR1E mRNA (PMID 39836092)
- [[sodium arsenite results in increased abundance of Arsenic] co-treated with [manganese chloride results in increased abundance of Manganese]] results in increased expression of POLR1F mRNA (PMID 39836092)
- [sodium arsenite results in increased abundance of Arsenic] which results in increased expression of POLR1F mRNA (PMID 39836092)
- [[sodium arsenite results in increased abundance of Arsenic] co-treated with [manganese chloride results in increased abundance of Manganese]] results in increased expression of POLR1G mRNA (PMID 39836092)
- [sodium arsenite results in increased abundance of Arsenic] which results in increased expression of POLR1G mRNA (PMID 39836092)
- [[sodium arsenite results in increased abundance of Arsenic] co-treated with [manganese chloride results in increased abundance of Manganese]] results in increased expression of POLR1H mRNA (PMID 39836092)
- [sodium arsenite results in increased abundance of Arsenic] which results in increased expression of POLR1H mRNA (PMID 39836092)
- [Dactinomycin co-treated with sodium arsenite] results in increased phosphorylation of POLR2A protein (PMID 8126066)
- sodium arsenite inhibits the reaction [Dichlororibofuranosylbenzimidazole results in decreased phosphorylation of POLR2A protein] (PMID 8126066)
